MNXR149594: R06489

Reaction: dTDP-L-oleandrose (MNXM1082) + Avermectin B1a monosaccharide (MNXM7094) = Avermectin B1a (MNXM1364116) + dTDP (MNXM152) + 3 H(+) (MNXM1)
Mass and charge balanced.
Compounds:
- dTDP-L-oleandrose (MNXM1082; chebi:29732), C17H28N2O14P2, charge 0, SMILES CO[C@H]1C[C@@H](OP(=O)(O)OP(=O)(O)OC[C@H]2O[C@@H](N3C=C(C)C(=O)NC3=O)C[C@@H]2O)O[C@@H](C)[C@@H]1O
- Avermectin B1a monosaccharide (MNXM7094; chebi:29536), C41H60O11, charge 0, SMILES CCC(C)[C@H]1O[C@]2(C=C[C@@H]1C)C[C@@H]1C[C@@H](C/C=C(\C)[C@@H](O[C@H]3C[C@H](OC)[C@@H](O)[C@H](C)O3)[C@@H](C)/C=C/C=C3\CO[C@@H]4[C@H](O)C(C)=C[C@@H](C(=O)O1)[C@]34O)O2
- Avermectin B1a (MNXM1364116; seedM:cpd08780), C48H72O14, charge 0, SMILES CC[C@H](C)[C@H]1O[C@]2(C=C[C@@H]1C)C[C@@H]1C[C@@H](C/C=C(\C)[C@@H](O[C@H]3C[C@H](OC)[C@@H](O[C@H]4C[C@H](OC)[C@@H](O)[C@H](C)O4)[C@H](C)O3)[C@@H](C)/C=C/C=C3\CO[C@@H]4[C@H](O)C(C)=C[C@@H](C(=O)O1)[C@]34O)O2
- dTDP (MNXM152; chebi:58369), C10H13N2O11P2, charge -3, SMILES CC1=CN([C@H]2C[C@H](O)[C@@H](COP(=O)([O-])OP(=O)([O-])[O-])O2)C(=O)NC1=O
- H(+) (MNXM1; mnx:PROTON), H, charge 1, SMILES [H+]
EC numbers: 2.4.1.-

The same reaction in each source database:
- KEGG R06489: Avermectin B1a monosaccharide + dTDP-L-oleandrose <=> Avermectin B1a + dTDP
- ModelSEED rxn04350 (R06489): dTDP-L-oleandrose + Avermectin B1a monosaccharide = dTDP + Avermectin B1a
